Zfp277 (MGI:MGI:1890393)
Organism: Mus musculus
Type: Gene Ontology causal activity model

Annotated activities:
- Zfp277 has RNA polymerase II cis-regulatory region sequence-specific DNA binding [direct assay: PMID 20808772]
- Zfp277 acts causally upstream of or within regulation of cellular senescence [mutant phenotype: PMID 20808772]
- Zfp277 acts causally upstream of or within cellular response to hydrogen peroxide [mutant phenotype: PMID 20808772]
- Zfp277 has protein binding [physical interaction: PMID 20808772]
Other statements:
- Zfp277 has no recorded location [no data found: GO_REF:0000015]